bhlhe40 (ZFIN:ZDB-GENE-030131-3133)
Organism: Danio rerio
Type: Gene Ontology causal activity model

Annotated activities:
- bhlhe40 acts causally upstream of or within locomotor rhythm [PMID 24423866]
- bhlhe40 acts causally upstream of or within circadian regulation of gene expression [PMID 24423866]
- bhlhe40 acts causally upstream of or within negative regulation of DNA-templated transcription [PMID 17097613]
- bhlhe40 acts causally upstream of or within regulation of DNA-templated transcription [PMID 24423866]